Biosynthesis of FR-900098 in Streptomyces rubellomurinus

Organism: Streptomyces rubellomurinus (NCBI taxon 359131)
Biosynthetic class: other
Locus: DQ267750.1
Annotation: completeness unknown, quality questionable.

Compounds
FR-900098: C5H12NO5P, 197.0453 Da; SMILES CC(=O)N(O)CCCP(O)(O)=O; bioactivity: Antibiotic (antibacterial), Antiparasitic; structure evidence: NMR [doi:10.7164/antibiotics.33.13]; database ids npatlas:NPA07537, npatlas:NPA007537

Genes, in cluster order
frbA (ABB90390.1; 886 aa, - strand): FrbA
frbB (ABB90391.1; 352 aa, + strand): FrbB
frbC (ABB90392.1; 373 aa, - strand): FrbC. predicted role: biosynthetic; domains HMGL-like
frbD (ABB90393.1; 276 aa, + strand): FrbD. predicted role: biosynthetic; domains frbD, phosphonates-like, phosphonates, PEP_mutase
frbE (ABB90394.1; 365 aa, + strand): FrbE
frbF (ABB90395.1; 286 aa, + strand): FrbF. predicted role: resistance
frbG (ABB90396.1; 437 aa, + strand): FrbG
frbH (ABB90397.1; 628 aa, + strand): FrbH. predicted role: biosynthetic; domain order Aminotran_1_2
frbI (ABB90398.1; 206 aa, + strand): FrbI
frbJ (ABB90399.1; 339 aa, + strand): FrbJ. predicted role: biosynthetic, additional; domain order TauD
dxrB (ABB90400.1; 417 aa, + strand): dxrB

References: doi:10.7164/antibiotics.33.13, doi:10.1126/science.285.5433.1573